Relations of Homo sapiens CBX3 in PhosphoSitePlus, through Pathway Commons

CBX3 has its phosphorylation controlled by AKT1 [PMID 24522204]; PRKACA [PMID 16083285, 16531993, 16964243, 17242207, 17287340, 18212344 and 32 more]; RPS6KA5 [PMID 16083285, 16531993, 16964243, 17242207, 17287340, 18212344 and 32 more].